L-Alanyl-gamma-D-glutamyl-meso-2,6-diaminoheptanedioate
KEGG compound C20925
Also called: L-Alanyl-gamma-D-glutamyl-meso-2,6-diaminopimelate

Properties
  Formula: C15H26N4O8
  Exact mass: 390.1751
  Mol weight: 390.39

Reactions
  ATP + UDP-N-acetylmuramate + L-Alanyl-gamma-D-glutamyl-meso-2,6-diaminoheptanedioate <=> ADP + Orthophosphate + UDP-N-acetylmuramoyl-L-alanyl-gamma-D-glutamyl-meso-2,6-diaminopimelate (R10901, EC 6.3.2.45)

Cross-references
  PubChem: 254741388
  ChEBI: 138879
  PDB-CCD: MHI[PDBj]
